Mitochondrial 2-methylisocitrate lyase (ICL2, YPR006C, UniProt Q12031); also called Methylisocitrate lyase

Organism: Saccharomyces cerevisiae S288C
EC: 4.1.3.30
Location: Mitochondrion matrix
General function: Involved in isocitrate lyase activity
Specific function: Catalyzes the formation of pyruvate and succinate from 2-methylisocitrate during the metabolism of endogenous propionyl- CoA. Does not act on isocitrate

Reactions:
Methylisocitric acid => Pyruvic acid + Succinic acid

Pathways:
Propanoate metabolism (ec00640)

Metabolites:
Methylisocitric acid; Pyruvic acid; Succinic acid; (2S,3R)-3-hydroxybutane-1,2,3-tricarboxylic acid

Gene Ontology:
Function: oxo-acid-lyase activity; lyase activity; carbon-carbon lyase activity; isocitrate lyase activity; catalytic activity
Process: cellular metabolic process; organic acid metabolic process; oxoacid metabolic process; carboxylic acid metabolic process; metabolic process

References:
PMID 9169875, PMID 8923733, PMID 11092862, PMID 14562095, PMID 14562106, PMID 14576278